HCFC1 (host cell factor C1 (VP16-accessory protein))
Signalling relations curated in SPIKE. Organism: Homo sapiens.

- Member of: ATAC-type  (complex); ATAC-(p/CAF) (complex); SETD1-COMPASS (complex); MLL1/2-COMPASS (complex); BAP1-HAFC1-YY1 (complex)
- Upstream: ATR regulates (effect not stated) HCFC1 by phosphorylation. QIN [Mu 2007, PMID 17478428]
- Interacts with: RBBP4 (Y2H) [PMID 17145710]; RBBP7 (Y2H) [PMID 17145710]; SIN3B (Y2H) [PMID 17145710]; ZBTB17 (Y2H) [PMID 17145710]; POU2F1 (Y2H) [PMID 17145710]; WDR5 (Y2H) [PMID 17145710]; YY1 (IP) [PMID 20805357]; OGT (Y2H) [PMID 17145710]; EGR2 (Y2H) [PMID 14532282, 17145710]; ASH2L (Y2H) [PMID 12670868, 17145710]; HCFC1 (IP) [PMID 12670868]; HCFC1 (IP) [PMID 12670868]; HDAC1 (Y2H) [PMID 12670868, 17145710]; HDAC2 (Y2H) [PMID 17145710]; MED19 (Y2H) [PMID 17145710]; PIAS2 [PMID 12244100]; GABPB1 (Y2H) [PMID 10675337, 17145710]; KMT2A (Y2H) [PMID 15199122, 17145710]; SAP30 (IP) [PMID 16713569]; SIN3A (Y2H) [PMID 12670868, 17145710]; SLC22A1 [PMID 10629049]; SP1 (IP) [PMID 16713569]; GABPA (Y2H) [PMID 10675337, 17145710]; SUDS3 (Y2H) [PMID 12670868, 17145710]; CREB3 (Y2H) [PMID 10629049, 17145710]
- Interacts with: CREBZF (Y2H) [PMID 10871379, 15705566]; ARFGEF3 (IP) [PMID 12670868]; THAP11 (Y2H) [PMID 18585351]; SETD1A (Y2H) [PMID 12670868, 17145710]